SphR regulon
Synechocystis sp. PCC 6803, RegPrecise 3

Biological process: Phosphate metabolism
Effector: Inorganic phosphate
Regulator family: OmpR
Regulator locus tag: slr0081
Regulog: SphR - Cyanobacteria
Regulator type: Transcription factor
Regulation mode: repressor (activator)
Size: 8 genes in 4 operons
Method: comparative genomics reconstruction; positions are relative to the first gene's start codon

Regulated operons:
- sphX. Site: TTTAACCA-(3)-CTTTACTA-(3)-CTTAACCT at -135 (score 10.9). Genes: sphX (sll0679): Phosphate ABC transport system, substrate-binding protein.
- phoA-nucH. Sites: TTTTACTT-(3)-CTTTCCCT-(3)-GTTAGCAA at -210 (score 7.3); CTTAACCT-(3)-CATAGTCT-(3)-CATAAGTT at -175 (score 8.8). Genes: phoA (sll0654): Alkaline phosphatase; nucH (sll0656): Endonuclease/exonuclease/phosphatase.
- rpaA. Site: ATTACCCA-(3)-TTTAGATG-(3)-TTTTTCTT at -174 (score 7). Genes: rpaA (slr0115): Transcription regulator, OmpR family.
- pstS-pstC-pstA-pstB. Site: CTTAATCT-(3)-CTTAATTC-(3)-CTTAATTT at -342 (score 10.5). Genes: pstS (slr1247): Phosphate ABC transporter, substrate-binding protein; pstC (slr1248): Phosphate ABC transporter, transmembrane protein 1; pstA (slr1249): Phosphate ABC transporter, transmembrane protein 2; pstB (slr1250): Phosphate ABC transporter, ATP-binding protein.
